# Trimethoprim
KEGG compound C01965

[Properties]
  Formula: C14H18N4O3
  Exact mass: 290.1379
  Mol weight: 290.32

[Comment]
  Same as: D00145

[Cross-references]
  CAS: 738-70-5
  PubChem: 5066
  ChEBI: 45924
  PDB-CCD: TOP[PDBj] TRR[PDBj]
  J-GLOBAL: J9.454D
